Organism: Halorubrum lacusprofundi (strain ATCC 49239 / DSM 5036 / JCM 8891 / ACAM 34)

Sub-pathway: dUMP from dCTP (dUTP route)
Step 1 of 2: dCTP deaminase, gene dcd (Hlac_0445), UniProt B9LSY2, EC 3.5.4.13
  dCTP + H2O + H(+) = dUTP + NH4(+) [RHEA:22680]
  Evidence for the pathway: by sequence model

Pathway: dUMP biosynthesis (pyrimidine metabolism) in Halorubrum lacusprofundi (strain ATCC 49239 / DSM 5036 / JCM 8891 / ACAM 34).
